SynGO synapse annotation of Gabra5
GO-CAM causal activity model. Organism: Rattus norvegicus.
Rationale: GABAA alpha5 detection with immune EM. 11/9/2017 Pim - Note that the large gold particles stain the GABA neurotransmitter molecule.. Experimental description: The tissue preparation, freeze substitution, and post-embedding immunogold labeling were done as reported previously (Riquelme et al., 2002; Charych et al. 2004a,b; Li et al. 2005a). Briefly, 35-70 day old Sprague Dawley rats were anesthetized as described above and perfused with 800 ml 4% paraformaldehyde and 0.5% glutaraldehyde in 0.1 M PB, pH 7.4 fixative. Vibratome sections, 300-500 μm-thick, were cryoprotected with 2 M sucrose and plunge-frozen in liquid propane cooled by liquid nitrogen (-186 °C).

Annotated activities:
1. activity of Gabra5 [electron microscopy, immunodetection assay: PMID 16998906]
   occurs in: postsynaptic specialization membrane (part of GABA-ergic synapse (part of hippocampal formation)) [PMID 16998906]

Gene products: Gabra5